long chain 1,2-diacyl-3-O-[alpha-D-galactosyl-(1->6)-beta-D-galactosyl]-sn-glycerol (cpd41663) in ModelSEED biochemistry

formula C17H26O15R2, charge 0; SMILES *C(=O)OC[C@H](CO[C@@H]1O[C@H](CO[C@H]2O[C@H](CO)[C@H](O)[C@H](O)[C@H]2O)[C@H](O)[C@H](O)[C@H]1O)OC(*)=O

Synonyms: long chain digalactosyl-diacylglycerol

ChEBI 90463

Consumed in:
- H2O + long chain 1,2-diacyl-3-O-[alpha-D-galactosyl-(1->6)-beta-D-galactosyl]-sn-glycerol <=> Carboxylic acid + long chain 2-acyl-3-O-[alpha-D-galactosyl-(1->6)-beta-D-galactosyl]-sn-glycerol (rxn52623)
- H2O + long chain 1,2-diacyl-3-O-[alpha-D-galactosyl-(1->6)-beta-D-galactosyl]-sn-glycerol <=> Carboxylic acid + H+ + long chain acyl-3-O-[alpha-D-galactosyl-(1->6)-beta-D-galactosyl]-sn-glycerol (rxn52679)